Pathway figure: The balance between p53 and AKT/mTOR determines the fate of the UV-irradiated cells
Paper: The Role of AKT/mTOR Pathway in Stress Response to UV-Irradiation: Implication in Skin Carcinogenesis by Regulation of Apoptosis, Autophagy and Senescence. Elwira Strozyk, et al. Int J Mol Sci. 2013 Aug;14(8):15260-15285. PMC3759859, F5

Caption: The balance between p53 and AKT/mTOR determines the fate of the UV-irradiated cells. p53 and AKT/mTOR mutually inhibit each other in a tightly regulated cross talk, that influences cellular responses at different levels. UV-induced p53-dependent apoptosis can be inhibited by UV- or heat-activated AKT/mTOR pathway. Vice versa, UV-activated p53 can inhibit AKT/mTOR thereby counteracting its anti-apoptotic function but contributing to induction of autophagy. However, UV-induced autophagy counteracts UV-induced apoptosis at least to certain extends. Under slightly different physiological conditions, concomitant activation of p53 and AKT/mTOR can drive cells into senescence and thereby mediate an anti-tumor response. Thus, a very complex regulation of cell death and survival pathways exists, that controls malignant transformation of skin cells.
